Glycan: (D/LHex)1 (Gal)2 (GlcNAc)1 (LFuc)2
KEGG glycan G06539

[Properties]
- Mass: 999.9
- Composition: (D/LHex)1 (Gal)2 (GlcNAc)1 (LFuc)2

[Cross-references]
- CCSD
- GlyTouCan: G11275IL
- JCGGDB: JCGG-STR012540
